A compound

[Properties]
* Formula: C15H24O
* Exact mass: 220.1827
* Mol weight: 220.35

[Reactions]
* (+)-epi-Isozizaene + 2 Reduced [2Fe-2S] ferredoxin + 2 H+ + Oxygen <=> this compound + 2 Oxidized [2Fe-2S] ferredoxin + H2O (R08853, EC 1.14.15.39, 1.14.13.106)
* this compound + 2 Reduced [2Fe-2S] ferredoxin + 2 H+ + Oxygen <=> Albaflavenone + 2 Oxidized [2Fe-2S] ferredoxin + 2 H2O (R08854, EC 1.14.15.39, 1.14.13.106)

[Pathways]
* Sesquiterpenoid and triterpenoid biosynthesis (map00909)
* Biosynthesis of secondary metabolites (map01110)

[Classification]
* Lipids > PR  Prenol lipids > PR01 Isoprenoids > PR0103 C15 isoprenoids (sesquiterpenes) > PR010370 Zizaane and prezizaane sesquiterpenoids
* Phytochemical compounds > Terpenoids > Sesquiterpenoids (C15) > Bisabolanes

This compound is (5R)-Albaflavenol.
KEGG compound C17955

[Cross-references]
* PubChem: 96024176
* ChEBI: 51479
* LIPIDMAPS: LMPR0103700008
* NIKKAJI: J2.799.619A
